# Pinaverium Action Pathway (SMP0126336, PW127929)

Organism: Homo sapiens
Category: Metabolite Pathway / Drug Action

## Summary
Pinaverium is a spasmolytic agent used for the symptomatic treatment of irritable bowel syndrome (IBS) and functional disorders of the biliary tract. It can be found under the brand name Dicetel. Pinaverium is a spasmolytic agent used for functional gastrointestinal disorders. It is a quaternary ammonium compound that acts as an atypical calcium antagonist to restore normal bowel function. It is shown to relieve GI spasm and pain, transit disturbances and other symptoms related to motility disorders and may be considered as effective first-lline therapy for patients with irritable bowel syndrome (IBS). Pinaverium bromide is the common ingredient in formulations, mostly as oral tablets. Pinaverium is a selective and specific voltage-dependent calcium channel blocker located on intestinal smooth muscle cells to inhibit calcium influx. It mediates various effects on the GI tract: it causes oesophageal, gastric and duodenal relaxation, relaxes the colon and intestines, inhibits colonic motility in response to food, hormonal or pharmacological stimuli, accelerates gastric emptying, and reduces contractions of the gallbladder and phasic contractions of sphincter of Oddi. Pinaverium interacts with the 1,4-dihydropyridine binding sites on voltage dependent L-type calcium channels located on GI smooth muscle cells in a competitve manner. The binding site is located in the alpha 1S subunit and pinaverium most likely antagonizes the action of calcium ions by stabilizing a non-conducting channel state. Pinaverium inhibits smooth muscle contractions of the GI tract by inhibiting inward calcium current and calcium influx. It is suggested that pinaverium may be able to bind to both closed or inactivates states of the calcium channel with similar affinity. Pinaverium is administered as an oral tablet. Possible side effects of using pinaverium may include stomach pain, heartburn, dry mouth, and headache.

## Proteins
Myosin light chain kinase, smooth muscle (MYLK, Q15746); Voltage-dependent L-type calcium channel subunit beta-1 (CACNB1, Q02641); Voltage-dependent L-type calcium channel subunit alpha-1C (CACNA1C, Q13936); Myosin light chain 3 (MYL3, P08590); Inositol 1,4,5-trisphosphate receptor type 1 (ITPR1, Q14643); Voltage-dependent calcium channel subunit alpha-2/delta-1 (CACNA2D1, P54289); Calmodulin; Kinase

## Genes in the diagram
PPP1CB, CALM1

## Compounds and other labels in the diagram
Activation; Calcium; Inhibition; Magnesium; Manganese; Protein

## References
PMID 29126136, PMID 2177709, PMID 25632806, PMID 19416978, PMID 3417683, PMID 3357795, PMID 2789520, PMID 10198165, PMID 8575746, PMID 9160829, PMID 6385987, PMID 7925473, PMID 12508121, PMID 2843813